# mannosyl-oligosaccharide alpha-1,3-glucosidase
EC 3.2.1.207
Class: Hydrolases > Glycosylases > Glycosidases, i.e. enzymes that hydrolyse O- and S-glycosyl compounds
Systematic name: Glc2Man9GlcNAc2-[protein] 3-alpha-glucohydrolase (configuration-inverting)
Also called: ER glucosidase II; alpha-glucosidase II; trimming glucosidase II; ROT2 (gene name); GTB1 (gene name); GANAB (gene name); PRKCSH (gene name)

[Reaction]
(1) Glc2Man9GlcNAc2-[protein] + H2O = GlcMan9GlcNAc2-[protein] + beta-D-glucopyranose
(2) GlcMan9GlcNAc2-[protein] + H2O = Man9GlcNAc2-[protein] + beta-D-glucopyranose

[Reactions in KEGG]
H2O + G00171 <=> D-Glucose + G00010 (R05980)
H2O + G00010 <=> D-Glucose + G00011 (R05981)

[Substrates]
Glc2Man9GlcNAc2-[protein]; H2O; GlcMan9GlcNAc2-[protein]

[Products]
GlcMan9GlcNAc2-[protein]; beta-D-glucopyranose; Man9GlcNAc2-[protein]

[Pathways]
N-Glycan biosynthesis (map00510)
Metabolic pathways (map01100)

[Comment]
This eukaryotic enzyme cleaves off sequentially the two alpha-1,3-linked glucose residues from the Glc2Man9GlcNAc2 oligosaccharide precursor of immature N-glycosylated proteins.

[Orthologs]
mannosyl-oligosaccharide alpha-1,3-glucosidase (GANAB, K05546): human GANAB; budding yeast ROT2; Arabidopsis RSW3

[History]
EC 3.2.1.207 created 2018

[References]
Trombetta ES et al. Endoplasmic reticulum glucosidase II is composed of a catalytic subunit, conserved from yeast to mammals, and a tightly bound noncatalytic HDEL-containing subunit. J Biol Chem 271:27509-16 (1996) PMID:8910335
Ziak M et al. Two isoforms of trimming glucosidase II exist in mammalian tissues and cell lines but not in yeast and insect cells. Biochem Biophys Res Commun 280:363-7 (2001) PMID:11162524
Wilkinson BM et al. Yeast GTB1 encodes a subunit of glucosidase II required for glycoprotein processing in the endoplasmic reticulum. J Biol Chem 281:6325-33 (2006) PMID:16373354
Mora-Montes HM et al. Endoplasmic reticulum alpha-glycosidases of Candida albicans are required for N glycosylation, cell wall integrity, and normal host-fungus interaction. Eukaryot Cell 6:2184-93 (2007) PMID:17933909
